JAK inhibitors: do they bring a paradigm shift for the management of rheumatic diseases?
The JAK inhibitors: do they bring a paradigm shift for the management of rheumatic diseases?. Yoshiya Tanaka. Rheumatology (Oxford). 2019 Feb;58(Suppl 1):i1-i3. PMC6390877, Fig . 1

Structural simplicity of the JAK–STAT signalling pathwayAfter the engagement of cytokine receptors constitutively bound to JAK, JAK is activated and in turn phosphorylates the cytokine receptors, resulting in phosphorylation of STAT, which subsequently translocate into the nucleus, where it regulates gene expression. Different from other kinase such as MAPK and NF-kB, such a structural simplicity of the JAK–STAT signalling pathway may lead to the simplicity of tolerable safety and marked efficacy of the JAK inhibitors, which have led to the success of their development. JAK: Janus kinase; MAPK: mitogen-activated protein kinase; NF-κB: nuclear factor-κB; STAT: signal transducers and activators of transcription.

Text mining of the figure suggests these Homo sapiens genes: MAPK1, MAPK3, MAPK14, JAK2, JAK3, MAPK8, JAK1, MAPK9, MAPK10, TYK2, STAT3, MAPK11, STAT1, STAT2, STAT6, MAPK13, MAPK12, NFKB1, STAT5B, STAT4, STAT5A
